Transaminated amino acid decarboxylase (ARO10, YDR380W, UniProt Q06408); also called Transaminated branched-chain amino acid decarboxylase

Organism: Saccharomyces cerevisiae S288C
EC: 4.1.1.-, 4.1.1.43, 4.1.1.72, 4.1.1.74, 4.1.1.80
Location: Cytoplasm
General function: Involved in magnesium ion binding
Specific function: One of five 2-oxo acid decarboxylases (PDC1, PDC5, PDC6, ARO10, and THI3) involved in amino acid catabolism. The enzyme catalyzes the decarboxylation of amino acids, which, in a first step, have been transaminated to the corresponding 2-oxo acids (alpha-keto-acids). In a third step, the resulting aldehydes are reduced to alcohols, collectively referred to as fusel oils or alcohols. Its preferred substrates are the transaminated amino acids, phenylalanine, tryptophan, (and probably tyrosine), but also isoleucine, whereas leucine is a low efficiency and valine and pyruvate are no substrates. In analogy to the pyruvate decarboxylases the enzyme may in a side-reaction catalyze condensation (or carboligation) reactions leading to the formation of 2-hydroxy ketone, collectively called acyloins

Reactions:
Ketoleucine + hydron => 3-methylbutanal + Carbon dioxide
hydron + (S)-3-methyl-2-oxovaleric acid => 2-Methylbutanal + Carbon dioxide
Ketoleucine + hydron => Carbon dioxide + 3-methylbutanal
hydron + 3-(indol-3-yl)pyruvic acid <=> Indoleacetaldehyde + Carbon dioxide
hydron + keto-phenylpyruvic acid => Phenylacetaldehyde + Carbon dioxide

Pathways:
Leucine Degradation (PW002490)

Metabolites:
Phenylacetaldehyde; (S)-3-methyl-2-oxovaleric acid; 3-(indol-3-yl)pyruvic acid; Indoleacetaldehyde; Ketoleucine; 2-Methylbutanal; 3-methylbutanal; keto-phenylpyruvic acid; hydron; Carbon dioxide

Gene Ontology:
Function: ion binding; cation binding; metal ion binding; vitamin binding; magnesium ion binding; thiamin pyrophosphate binding; catalytic activity; lyase activity; carbon-carbon lyase activity; carboxy-lyase activity; binding

References:
PMID 12902239, PMID 14562095, PMID 14562106, PMID 10207060, PMID 12499363, PMID 10753893, PMID 12872131, PMID 9169867